CAZyme families acting on mannosylglycerate
===========================================

Family to substrate map curated by dbCAN from CAZy.

GH63: mannosylglycerate alpha-mannosidase / mannosylglycerate hydrolase (EC 3.2.1.170)